phorone
Rattus norvegicus, Comparative Toxicogenomics Database, MeSH C018637

Phorone affects the expression of mRNA:
- Acvr2b, Ahr, Ap1ar, Arl11, Arl4a, Asns, Atf1, Baiap2l1, Bcat2, Brix1, Cbr1, Cebpb, Cgrrf1, Ciapin1, Clk4, Cnppd1, Crem, Ddx20, Eif2b3, Eif4ebp1, Enc1, Fbxo30, Flcn, Fut1, Fyttd1, Gas5, Gclm, Gnl3, Gramd2b, Herpud1, Hmgcr, Hmox1, Hnrnpa1, Hsf2, Hspb8, Ier3, Ifrd1, Igfbp1, Ireb2, Lactb2, Lmo4, Mafg, Mapk6, Micu3, Myc, Nars1, Neu1, Nifk, Nip7, Nop58, Nolc1, Nrbf2, Nsmce3, Ntmt1, Nup153, Nup54, Otud4, Pacsin2, Phgdh, Ppan, Ppat, Ppcs, Prkaa1, Psat1, Psph, Ptpn21, Rapgef4, Rbm17, Rbm34, Riok2, Rnf138, Rnmt, Slc25a25, Slc30a1, Slc38a2, Slc3a2, Slc40a1, Slc6a9, Slc7a1, Spry2, Srxn1, Stbd1, Terf2ip, Tgfa, Timm22, Timm8a1, Trib3, Trmt61a, Txnrd1, Yars1, Ypel5, Zfand2a (PMID 18198479)

Phorone results in increased expression of mRNA:
- Aldoa, Fos, Hmox1, Jun, Jund, Orm1, Stat3 (PMID 11841787)
- Hspa8 (PMID 7626009)

Phorone results in increased activity of protein:
- Hif1a, Stat3 (PMID 11841787)
- Cyp2b1 (PMID 7697745)

Phorone results in increased expression of protein:
- Aldoa, Orm1 (PMID 11841787)

Phorone results in decreased expression of mRNA:
- Mt1a (PMID 7626009)

Phorone results in decreased expression of protein:
- Nr3c1 (PMID 1638671)

Interactions in context:
- phorone results in increased activity of [JUN protein binds to FOS protein] (PMID 11841787)

Effects on cell and tissue processes:
- phorone promotes the reaction [Lipopolysaccharides results in increased response to oxidative stress], in Plasma (PMID 10890655)
